Organism: Homo sapiens
Source: CORUM
Cell line: COS1 cells
Purification: anti tag coimmunoprecipitation
Reference: PMID 27720894

Subunits (3):
- E2F1 (E2F transcription factor 1): Transcription factor E2F1
- MAGEA11 (MAGE family member A11): Melanoma-associated antigen 11
- SKP2 (S-phase kinase associated protein 2): S-phase kinase-associated protein 2

Complex: E2F1-MAGEA11-SKP2 complex
MAGE-A11 decreases SKP2-mediated degradation of E2F1 and SKP2 self-ubiquitination. Stabilization of E2F1 by MAGEA11 was associated with sequestration and inactivation of SKP2 through the formation of an E2F1-MAGEA11-SKP2 complex.
Functions: proteasomal ubiquitin-independent protein catabolic process; regulation of protein autoubiquitination
